MNXR175509: histone acetyltransferase

Reaction: acetyl-CoA + Histones = Acetylated-histones + CoA
Not balanced or not checked.
EC numbers: 2.3.1.48 (histone acetyltransferase)

The same reaction in each source database:
- ModelSEED rxn19897 (histone acetyltransferase; HISTONE-ACETYLTRANSFERASE-RXN.c; acetyl-CoA:histone acetyltransferase; histone acetokinase; histone acetylase; histone transacetylase; nucleosome-histone acetyltransferase): Acetyl-CoA + Histones = CoA + Acetylated-histones
- ModelSEED rxn27928 (HISTONE-ACETYLTRANSFERASE-RXN.n; acetyl-CoA:histone acetyltransferase; histone acetokinase; histone acetylase; histone acetyltransferase; histone transacetylase; nucleosome-histone acetyltransferase): Acetyl-CoA + Histones = CoA + Acetylated-histones
- ModelSEED rxn38150 (HISTONE-ACETYLTRANSFERASE-RXN.d; acetyl-CoA:histone acetyltransferase; histone acetokinase; histone acetylase; histone acetyltransferase; histone transacetylase; nucleosome-histone acetyltransferase): Acetyl-CoA + Histones = CoA + Acetylated-histones
